Receptor: HLA-DRB3
Organism: Mus musculus

Ligands in cell-cell communication lists:
1. Pomc (Pro-opiomelanocortin): listed by Yuzwa 2016